Pathway figure: Overall picture of the physiology of FGF-23 and its role in phosphate homeostasis
Paper: Phosphate homeostasis and its role in bone health. Maria Goretti M. G. Penido, et al. Pediatr Nephrol. 2012 Nov;27(11):2039-2048. PMC3461213, Fig. 4
Text mining of the figure suggests these Homo sapiens genes: FGF23, PTH, DMP1, MEPE, PHEX

Caption: Overall picture of the physiology of FGF-23 and its role in phosphate homeostasis. FGF-23 inhibits renal Pi reabsorption by reducing the apical expression and activity of NaPi-IIa in the proximal tubule epithelium. FGF-23 also reduces intestinal absorption of dietary Pi through a vitamin D receptor (VDR)-dependent decrease in NaPi-IIb activity. The latter phenomenon is most likely secondary to FGF-23-mediated reduction of circulating 1,25(OH)2D3 synthesis through suppression of 1α(OH)ase expression in the kidney. The proteins required for mineralization [osteocalcin, bone sialoprotein, vitronectin, and dentin matrix protein 1 (DMP-1)] are in dynamic balance with the ASARM peptide, an inhibitor of mineralization. In vitro, data indicates that PHEX-sequestered matrix extracellular phosphoglycoprotein (MEPE) is protected from matrix proteases. The PHEX sequestration is likely reversible, and free unbound-MEPE is vulnerable to cleavage by extracellular matrix proteases/cathepsin B. Cleavage of MEPE would result in the release of the protease-resistant stable ASARM peptide (aspartic acid-rich motif). Free ASARM peptide may also sterically inhibit the NPT2 co-transporter by direct binding. PHEX is expressed in the parathyroid glands and may have a role in the normal regulation of PTH. The full-length uncleaved FGF-23 molecule may indirectly/directly downregulate the proteins required for mineralization. Thus, FGF-23 and/or other cytokines are likely directly/indirectly responsible for the changes in expression of these proteins. FGF-23 indirectly or directly suppresses expression of the NPT2 phosphate co-transporter, suppresses expression of 1α-hydroxylase, and increases expression of 24-hydroxylase [decrease in 1,25(OH)2D3]. FGF-23 and Klotho might function in a common single transduction pathway. (Modified from R. Pawel et al.: Recent advances in the renal–skeletal–gut axis that controls phosphate homeostasis. Lab Invest 89:7–14, 2009. Reprinted by permission from Macmillian Publishers)
